Text mining of the figure suggests these Homo sapiens genes: H6PD, BCS1L, PGLS, SDHD, NDP, PGM3, UAP1, NAGS, PAEP

Caption: The metabolic pathway to bacterial cellulose biosynthesis in Komagataeibacter and example metabolic engineering interventions made in key papers. Native pathways from glucose to central carbon metabolism (growth) are shown as blue arrows. The native pathway to cellulose biosynthesis via the BcsABCD machinery (synthesis) is shown as black arrows. Heterologous expression of a 3-gene GlcNAc utilization pathway by Yadav et al. to produce chitin-cellulose co-polymers is shown as green arrows []. Interventions made by Gwon et al. to boost cellulose production are indicated in red; red arrow shows insertion of a pfkA enzyme, red asterisks show altered regulation of these genes via overexpression of the cAMP receptor protein (CRP) regulator []. Interventions made by Hur et al. to boost cellulose production are highlighted in yellow: expression of enzymes encoded by the galU, ndp and pgm genes are optimized by RBS tuning []. Interventions made by Jang et al. are highlighted in orange: heterologous expression is used to boost enzyme levels encoded by pgi and gnd []. Genomic deletion of the gdh gene by Liu et al. to reduce gluconic acid bi-product formation is shown as a purple X []. Metabolite abbreviations; Glu-6-phos: glucose-6-phosphate; 6PGL: 6-phosphogluconolactone; 6PGC: 6-phosphogluconate; Fru-6-phos: fructose-6-phosphate; Fru-1-6P: fructose-1,6-diphosphate; DHAP: dihydroxyacetone phosphate; G3P: glyceraldehyde-3-phosphate; 2PG: 2-phosphoglyceric acid; PEP: phosphoenol pyruvate; PYR: pyruvate; Glu-1-phos: glucose-1-phosphate; UTP: uridine triphosphate; UDP: uridine diphosphate. UDP-Glu: UDP-glucose; GlcNac: N-acetylglucosamine; GlcNAc-1P: N-acetylglucosamine-1-phosphate; GlcNAc-6P: N-acetylglucosamine-6-phosphate; UDP-GlcNAc: UDP-N-acetylglucosamine.
Paper: Engineering Bacterial Cellulose by Synthetic Biology. Amritpal Singh, et al. Int J Mol Sci. 2020 Dec;21(23):9185. PMC7730232, F1
Pathway figure: Metabolic pathway to bacterial cellulose biosynthesis in Komagataeibacter and example metabolic engineering interventions made in key papers
